EC 1.1.9.1, alcohol dehydrogenase (azurin) (SABIO-RK enzyme)

Reactions measured:
- 1-Butanol + Oxidized azurin <-> Butanal + Reduced azurin
- Hexacyanoferrate(III) + 1-Butanol <-> Butanal + Hexacyanoferrate(II)
- Oxidized azurin + ADH IIB <-> Enzyme-ligand complex